# PRKAA2-PRKAB2-PRKAG1 complex

Organism: Homo sapiens
Source: CORUM
Cell line: skeletal muscle cells
Purification: coimmunoprecipitation
Reference: PMID 17038425

Subunits (3):
- PRKAA2 (protein kinase AMP-activated catalytic subunit alpha 2): 5'-AMP-activated protein kinase catalytic subunit alpha-2
- PRKAG1 (protein kinase AMP-activated non-catalytic subunit gamma 1): 5'-AMP-activated protein kinase subunit gamma-1
- PRKAB2 (protein kinase AMP-activated non-catalytic subunit beta 2): 5'-AMP-activated protein kinase subunit beta-2

Synonyms: AMPK alpha2-beta2-gamma1 complex, skeletal muscle
Functions: AMP-activated protein kinase activity; skeletal muscle adaptation
